Receptor: CD63
Organism: Homo sapiens
Protein name: CD63 antigen

Ligands in cell-cell communication lists:
TIMP1 (Metalloproteinase inhibitor 1): listed by Baccin 2019 (via LIANA), CellTalkDB, Cellinker (via LIANA), ConnectomeDB2025, EMBRACE (via LIANA), LIANA consensus, LRdb, NicheNet v2, OmniPath ligrecextra, Ramilowski 2015, connectomeDB2020, iTALK; secreted ligand; literature supported; PMID 16917503, 29523123, 28030805
AMBN (Ameloblastin): listed by ConnectomeDB2025, LIANA consensus, NicheNet v2, connectomeDB2020; secreted ligand; PMID 17708745, 21149578
AMELX (Amelogenin, X isoform): listed by ConnectomeDB2025, LIANA consensus, NicheNet v2, connectomeDB2020; secreted ligand; inferred from the human pair; PMID 17708745
ENAM (Enamelin): listed by ConnectomeDB2025, LIANA consensus, NicheNet v2, connectomeDB2020; secreted ligand; inferred from the human pair; PMID 17708745
AMELY (Amelogenin, Y isoform): listed by LIANA consensus, NicheNet v2, connectomeDB2020; secreted ligand; PMID 17708745
HLA-DRA (HLA class II histocompatibility antigen, DR alpha chain): listed by Cellinker (via LIANA), NicheNet v2
ITGA3 (Integrin alpha-3): listed by Cellinker (via LIANA)
ITGA6 (Integrin alpha-6): listed by Cellinker (via LIANA)